# dTDP-4-dehydro-6-deoxy-alpha-D-glucopyranose hydro-lyase (dTDP-2,6-dideoxy-D-glycero-hex-2-enos-4-ulose-forming)
KEGG reaction R05518

Equation
dTDP-4-oxo-6-deoxy-D-glucose <=> dTDP-3,4-dioxo-2,6-dideoxy-D-glucose + H2O

Compounds
* H2O (C00001, H2O)
* dTDP-3,4-dioxo-2,6-dideoxy-D-glucose (C06620, C16H22N2O14P2)
* dTDP-4-oxo-6-deoxy-D-glucose (C11907, C16H24N2O15P2)

Substrate-product pairs
* dTDP-3,4-dioxo-2,6-dideoxy-D-glucose / dTDP-4-oxo-6-deoxy-D-glucose (RC00782)

Pathways
* Polyketide sugar unit biosynthesis (map00523)
* Biosynthesis of vancomycin group antibiotics (map01055)
* Metabolic pathways (map01100)
* Biosynthesis of secondary metabolites (map01110)
* Biosynthesis of nucleotide sugars (map01250)

Modules
* dTDP-L-mycarose biosynthesis (M00798)
* dTDP-L-oleandrose biosynthesis (M00799)
* dTDP-L-megosamine biosynthesis (M00800)
* dTDP-L-olivose biosynthesis (M00801)
* dTDP-D-forosamine biosynthesis (M00802)
* dTDP-D-angolosamine biosynthesis (M00803)

Enzymes
* dTDP-4-dehydro-6-deoxy-alpha-D-glucopyranose 2,3-dehydratase (EC 4.2.1.159)

Orthologs
* dTDP-4-dehydro-6-deoxy-alpha-D-glucopyranose 2,3-dehydratase (evaA, eryBVI, K16435)

Cross-references
* RHEA: 47975
